Pathway: phospholipid metabolism
Organism: Chlamydia abortus (strain DSM 27085 / S26/3) (Chlamydophila abortus)

Class: Lipid metabolism

Member: Phosphate acyltransferase, gene plsX (CAB777), UniProt Q5L575, EC 2.3.1.274
  a fatty acyl-[ACP] + phosphate = an acyl phosphate + holo-[ACP] [RHEA:42292]
  Location: Cytoplasm
  Function: Catalyzes the reversible formation of acyl-phosphate (acyl-PO(4)) from acyl-[acyl-carrier-protein] (acyl-ACP). This enzyme utilizes acyl-ACP as fatty acyl donor, but not acyl-CoA.
  Evidence for the pathway: by sequence model
